iACB23LX: Novel high-quality model of A. baumannii ATCC 17978 (BioModels MODEL2309120001): Metabolic pathways (part 2 of 4)
Organism: Acinetobacter baumannii ATCC 17978
689 reactions and 635 genes.

reaction | equation | compartment | EC | gene rule | PMID
HGNTOR: Homogentisateoxygen 1 2 oxidoreductase  decyclizing | Homogentisate + O2 => 4 Maleylacetoacetate + H+ | cytosol | 1.13.11.5 | - | -
MACACI: Maleylacetoacetate isomerase | 4 Maleylacetoacetate => 4 Fumarylacetoacetate | cytosol | 5.2.1.2 | YP_001083223.1 or YP_001084442.1 or YP_001085116.1 or YP_001086406.1 | -
FUMAC: Fumarylacetoacetase | 4 Fumarylacetoacetate + H2O => Acetoacetate + Fumarate + H+ | cytosol | 3.7.1.2 | YP_001086405.1 | -
BDH: 3-HYDROXYBUTYRATE-DEHYDROGENASE-RXN | (R)-3-Hydroxybutanoate + NAD+ <=> Acetoacetate + H+ + NADH | cytosol | 1.1.1.30 | YP_001084766.1 or YP_001084849.1 | -
ADSL1r: Adenylsuccinate lyase | N6-(1,2-Dicarboxyethyl)-AMP <=> AMP + Fumarate | cytosol | 4.3.2.2 | YP_001085461.1 | -
ADSL2r: Adenylosuccinate lyase | (S)-2-[5-Amino-1-(5-phospho-D-ribosyl)imidazole-4-carboxamido]succinate <=> 5-Amino-1-(5-Phospho-D-ribosyl)imidazole-4-carboxamide + Fumarate | cytosol | 4.3.2.2 | YP_001085461.1 | -
FUM: Fumarase | Fumarate + H2O <=> L-Malate | cytosol | 4.2.1.2 | YP_001083537.1 or YP_001085015.1 | -
MDH: Malate dehydrogenase | L-Malate + NAD+ <=> H+ + NADH + Oxaloacetate | cytosol | 1.1.1.299, 1.1.1.37 | YP_001086024.1 | -
CS: Citrate synthase | Acetyl-CoA + H2O + Oxaloacetate => Citrate + CoA + H+ | cytosol | 2.3.3.1, 2.3.3.16, 2.3.3.3 | YP_001085725.1 | -
ACONT: Aconitate hydratase | Citrate <=> Isocitrate | cytosol | 4.2.1.3 | YP_001083171.2 or YP_001083613.1 or YP_001085155.1 | -
ICL: Isocitrate lyase | Isocitrate => Glyoxylate + Succinate | cytosol | 4.1.3.1 | YP_001084042.1 | -
DDPGA: 2-dehydro-3-deoxy-phosphogluconate aldolase | 4 Hydroxy 2 oxoglutarate <=> Glyoxylate + Pyruvate | cytosol | 4.1.3.16, 4.1.3.42 | YP_001083541.1 | -
GLYCLTDx: Glycolate dehydrogenase (NAD) | Glyoxylate + H+ + NADH => Glycolate + NAD+ | cytosol | 1.1.1.26, 1.1.1.29, 1.1.1.79 | YP_001085273.1 | -
GLYCLTDy: Glycolate dehydrogenase (NADP) | Glyoxylate + H+ + NADPH => Glycolate + NADP+ | cytosol | 1.1.1.79 | YP_001085273.1 | -
MALS: Malate synthase | Acetyl-CoA + Glyoxylate + H2O => CoA + H+ + L-Malate | cytosol | 2.3.3.9 | YP_001084630.1 | -
ME1: Malic enzyme (NAD) | L-Malate + NAD+ => CO2 + NADH + Pyruvate | cytosol | 1.1.1.38, 1.1.1.39 | YP_001083225.2 or YP_001085362.2 | -
ACLS: Acetolactate synthase | H+ + 2 Pyruvate => (S)-2-Acetolactate + CO2 | cytosol | 2.2.1.6 | YP_001083992.1 or (YP_001083598.1 and YP_001083599.1) | -
KARA1: Ketol-acid reductoisomerase (2,3-dihydroxy-3-methylbutanoate) | (R)-2,3-Dihydroxy-3-methylbutanoate + NADP+ <=> (S)-2-Acetolactate + H+ + NADPH | cytosol | 1.1.1.383, 1.1.1.86 | YP_001083600.1 | -
AEPPYRTA: 2 aminoethylphosphonate pyruvate transaminase | 2-Aminoethylphosphonate + Pyruvate => Phosphonoacetaldehyde + L-Alanine | cytosol | 2.6.1.37 | YP_001084394.1 | -
PALDH: Phosphonoacetaldehyde hydrolase | Phosphonoacetaldehyde + H2O => Acetaldehyde + Phosphate + H+ | cytosol | 3.11.1.1 | YP_001084395.2 | -
ALCD2x: Alcohol dehydrogenase (ethanol) | Ethanol + NAD+ <=> Acetaldehyde + H+ + NADH | cytosol | 1.1.1.1, 1.1.1.71 | YP_001083493.1 or YP_001085082.1 or YP_001085127.1 or YP_001085717.1 | -
ALCD2y: Alcohol dehydrogenase (ethanol, NADP) | Ethanol + NADP+ <=> Acetaldehyde + H+ + NADPH | cytosol | 1.1.1.1, 1.1.1.184, 1.1.1.2, 1.1.1.21, 1.1.1.71 | YP_001084817.1 | -
ALDD2x: Aldehyde dehydrogenase (acetaldehyde, NAD) | Acetaldehyde + H2O + NAD+ => Acetate + 2 H+ + NADH | cytosol | 1.2.1.3, 1.2.1.5 | YP_001083991.1 or YP_001085131.1 or YP_001085472.1 | -
ALDD2y: Aldehyde dehydrogenase (acetaldehyde, NADP) | Acetaldehyde + H2O + NADP+ => Acetate + 2 H+ + NADPH | cytosol | 1.2.1.-, 1.2.1.4, 1.2.1.5 | YP_001083991.1 or YP_001084417.1 or YP_001085131.1 or YP_001085472.1 | -
AOXSr: 8-amino-7-oxononanoate synthase | L-Alanine + H+ + Pimeloyl-CoA <=> 8-Amino-7-oxononanoate + CO2 + CoA | cytosol | 2.3.1.47 | YP_001083847.1 | -
APATr: B alanine pyruvate aminotransferase | Beta-Alanine + Pyruvate <=> L-Alanine + Malonate semialdehyde | cytosol | 2.6.1.18 | YP_001085262.1 | -
UAMAS: UDP-N-acetylmuramoyl-L-alanine synthetase | L-Alanine + ATP + UDP-N-acetylmuramate => ADP + H+ + Phosphate + UDP-N-acetylmuramoyl-L-alanine | cytosol | 6.3.2.8 | YP_001085971.1 or YP_001086326.1 | -
UAMAGS: UDP-N-acetylmuramoyl-L-alanyl-D-glutamate synthetase | ATP + D-Glutamate + UDP-N-acetylmuramoyl-L-alanine => ADP + H+ + Phosphate + UDP-N-acetylmuramoyl-L-alanyl-D-glutamate | cytosol | 6.3.2.9 | YP_001083322.1 | -
VPAMTr: Valine-pyruvate aminotransferase | 3-Methyl-2-oxobutanoate + L-Alanine <=> Pyruvate + L-Valine | cytosol | 2.6.1.66 | YP_001085320.1 | -
LDH_D: D-lactate dehydrogenase | D-Lactate + NAD+ <=> H+ + NADH + Pyruvate | cytosol | 1.1.1.28 | YP_001083167.1 | -
LDH_L: L-lactate dehydrogenase | L-Lactate + NAD+ <=> H+ + NADH + Pyruvate | cytosol | 1.1.1.27 | YP_001083166.1 | -
PPS: Phosphoenolpyruvate synthase | ATP + H2O + Pyruvate => AMP + 2 H+ + Phosphoenolpyruvate + Phosphate | cytosol | 2.7.9.2 | YP_001085193.1 | -
DHAPT: Dihydroxyacetone phosphotransferase | Dihydroxyacetone + Phosphoenolpyruvate => Dihydroxyacetone phosphate + Pyruvate | cytosol | 2.7.1.121 | YP_001083470.1 | -
QULNS: Quinolinate synthase | Dihydroxyacetone phosphate + Iminoaspartate => 2 H2O + Phosphate + Quinolinate + H+ | cytosol | 2.5.1.72 | YP_001083759.1 | -
NNDPR: Nicotinate-nucleotide diphosphorylase (carboxylating) | 2 H+ + 5-Phospho-alpha-D-ribose 1-diphosphate + Quinolinate => CO2 + Nicotinate D-ribonucleotide + Diphosphate | cytosol | 2.4.2.19 | YP_001083141.1 | -
NAPRT: NAPRTase (rev) | H+ + Nicotinate + 5-Phospho-alpha-D-ribose 1-diphosphate <=> Nicotinate D-ribonucleotide + Diphosphate | cytosol | 2.4.2.11 | YP_001086371.1 | -
NNATr: Nicotinate-nucleotide adenylyltransferase | ATP + H+ + Nicotinate D-ribonucleotide <=> Deamino-NAD+ + Diphosphate | cytosol | 2.7.7.1, 2.7.7.18 | YP_001085566.1 | -
DNADDP: Deamino-NAD+ nucleotidohydrolase | Deamino-NAD+ + H2O => AMP + 2 H+ + Nicotinate D-ribonucleotide | cytosol | 3.6.1.22, 3.6.1.9 | YP_001084086.1 | -
NT5C: 5'-nucleotidase | H2O + Nicotinate D-ribonucleotide => Nicotinate D-ribonucleoside + Phosphate | cytosol | 3.1.3.-, 3.1.3.5 | YP_001084796.1 or YP_001085453.1 | -
NNDMBRT: Nicotinate-nucleotide dimethylbenzimidazole phosphoribosyltransferase | 5,6-Dimethylbenzimidazole + Nicotinate D-ribonucleotide => N1-(5-Phospho-alpha-D-ribosyl)-5,6-dimethylbenzimidazole + H+ + Nicotinate | cytosol | 2.4.2.21 | YP_001084689.1 | -
RZ5PP: Alpha-ribazole 5-phosphate phosphatase | N1-(5-Phospho-alpha-D-ribosyl)-5,6-dimethylbenzimidazole + H2O => Phosphate + N1-(alpha-D-ribosyl)-5,6-dimethylbenzimidazole | cytosol | 3.1.3.73 | YP_001084690.1 | -
ADOCBLS: Adenosylcobalamin 5'-phosphate synthase | Adenosine-GDP-cobinamide + N1-(alpha-D-ribosyl)-5,6-dimethylbenzimidazole => Adenosylcobalamin + GMP + H+ | cytosol | 2.7.8.26 | YP_001084692.1 | -
NADS2: Nicotinate-mononucleotide adenylyltransferase | ATP + Deamino-NAD+ + L-Glutamine + H2O => AMP + L-Glutamate + H+ + NAD+ + Diphosphate | cytosol | 6.3.5.1 | YP_001083893.1 | -
TYRTAi: Tyrosine transaminase  irreversible | 3-(4-Hydroxyphenyl)pyruvate + L-Glutamate => 2-Oxoglutarate + L-Tyrosine | cytosol | 2.6.1.1, 2.6.1.5, 2.6.1.57, 2.6.1.9 | YP_001083168.1 or YP_001083734.1 or YP_001085528.1 | -
SOTA: Succinylornithine transaminase | 2-Oxoglutarate + N2-Succinyl-L-ornithine => L-Glutamate + N2-Succinyl-L-glutamate 5-semialdehyde | cytosol | 2.6.1.81 | YP_001086131.1 | -
VALTA: Valine transaminase | 2-Oxoglutarate + L-Valine <=> 3-Methyl-2-oxobutanoate + L-Glutamate | cytosol | 2.6.1.42, 2.6.1.6 | YP_001086008.1 | -
IPPS: 2-isopropylmalate synthase | 3-Methyl-2-oxobutanoate + Acetyl-CoA + H2O => 3-Carboxy-3-hydroxy-4-methylpentanoate + CoA + H+ | cytosol | 2.3.3.13 | YP_001083529.1 | -
IPPMIb: 2-isopropylmalate hydratase | 2-Isopropylmaleate + H2O <=> 3-Carboxy-3-hydroxy-4-methylpentanoate | cytosol | 4.2.1.33 | - | -
MOHMT: 3-methyl-2-oxobutanoate hydroxymethyltransferase | 3-Methyl-2-oxobutanoate + H2O + 5,10-Methylenetetrahydrofolate => 2-Dehydropantoate + 5,6,7,8-Tetrahydrofolate | cytosol | 2.1.2.11 | YP_001083638.1 | -
DPR: 2-dehydropantoate 2-reductase | 2-Dehydropantoate + H+ + NADPH => NADP+ + (R)-Pantoate | cytosol | 1.1.1.169 | YP_001083600.1 | -
PBAL: Pantoate---beta-alanine ligase | Beta-Alanine + ATP + (R)-Pantoate => AMP + H+ + (R)-Pantothenate + Diphosphate | cytosol | 6.3.2.1 | YP_001083640.1 | -
PNTK: Pantothenate kinase | ATP + (R)-Pantothenate => D-4'-Phosphopantothenate + ADP + H+ | cytosol | 2.7.1.33 | YP_001083833.1 | -
PPNCL2: Phosphopantothenate-cysteine ligase | D-4'-Phosphopantothenate + CTP + L-Cysteine => N-((R)-4-Phosphopantothenoyl)-L-cysteine + CMP + H+ + Diphosphate | cytosol | 6.3.2.5 | YP_001085924.1 | -
PPCDC: Phosphopantothenoylcysteine decarboxylase | N-((R)-4-Phosphopantothenoyl)-L-cysteine + H+ => CO2 + Pantetheine 4'-phosphate | cytosol | 4.1.1.36 | YP_001085924.1 | -
PTPATi: Pantetheine-phosphate adenylyltransferase | ATP + H+ + Pantetheine 4'-phosphate => Dephospho-CoA + Diphosphate | cytosol | 2.7.7.3 | YP_001083881.1 | -
DPCOAK: Dephospho-CoA kinase | ATP + Dephospho-CoA => ADP + CoA + H+ | cytosol | 2.7.1.24 | YP_001083392.1 | -
GHMT2r: Glycine hydroxymethyltransferase, reversible | L-Serine + 5,6,7,8-Tetrahydrofolate <=> Glycine + H2O + 5,10-Methylenetetrahydrofolate | cytosol | 2.1.2.1 | YP_001084099.1 or YP_001084223.1 | -
GLYCL: Glycine Cleavage System | Glycine + NAD+ + 5,6,7,8-Tetrahydrofolate <=> CO2 + 5,10-Methylenetetrahydrofolate + NADH + Ammonium | cytosol | 1.4.4.2, 1.8.1.4, 2.1.2.10 | YP_001084561.1 | -
MTHFD: Methylenetetrahydrofolate dehydrogenase (NADP) | 5,10-Methylenetetrahydrofolate + NADP+ <=> 5,10-Methenyltetrahydrofolate + NADPH | cytosol | 1.5.1.5 | YP_001085692.1 | -
MTHFC: Methenyltetrahydrofolate cyclohydrolase | H2O + 5,10-Methenyltetrahydrofolate <=> 10-Formyltetrahydrofolate + H+ | cytosol | 1.5.1.15, 3.5.4.9 | YP_001085692.1 | -
FTHFD: Formyltetrahydrofolate deformylase | 10-Formyltetrahydrofolate + H2O => Formate + H+ + 5,6,7,8-Tetrahydrofolate | cytosol | 3.5.1.10 | YP_001083508.1 | -
MTHFC_1: Methenyltetrahydrofolate cyclohydrolase | H2O + 5,10-Methenyltetrahydrofolate => 10-Formyltetrahydrofolate + H+ | cytosol | 1.5.1.15, 3.5.4.9 | YP_001085692.1 | -
MTHFR2: 5,10-methylenetetrahydrofolate reductase (NADH) | H+ + 5,10-Methylenetetrahydrofolate + NADH => 5-Methyltetrahydrofolate + NAD+ | cytosol | 1.5.1.20 | YP_001084806.1 or YP_001085359.1 | -
MTHFR3: 5 10 methylenetetrahydrofolatereductase  NADPH | H+ + 5,10-Methylenetetrahydrofolate + NADPH => 5-Methyltetrahydrofolate + NADP+ | cytosol | 1.5.1.20 | YP_001084806.1 or YP_001085359.1 | -
TMDS: Thymidylate synthase | DUMP + 5,10-Methylenetetrahydrofolate => 7,8-Dihydrofolate + DTMP | cytosol | 2.1.1.45 | YP_001083515.1 | -
DHFR2i: Dihydrofolate reductase (NAD+) | 7,8-Dihydrofolate + H+ + NADH => NAD+ + 5,6,7,8-Tetrahydrofolate | cytosol | 1.5.1.3 | YP_001083514.1 | -
DTMPK: DTMP kinase | ATP + DTMP <=> ADP + DTDP | cytosol | 2.7.4.12, 2.7.4.13, 2.7.4.9 | YP_001085547.1 | -
NDPK4: Nucleoside-diphosphate kinase (ATP:dTDP) | ATP + DTDP <=> ADP + DTTP | cytosol | 2.7.4.6 | YP_001083553.1 | -
NTPP7: Nucleoside triphosphate pyrophosphorylase (dttp) | DTTP + H2O => DTMP + H+ + Diphosphate | cytosol | 3.6.1.19, 3.6.1.9 | YP_001085792.1 | -
NTD5: 5'-nucleotidase (dTMP) | DTMP + H2O => Phosphate + Thymidine | cytosol | 3.1.3.35, 3.1.3.5, 3.1.3.89 | YP_001084796.1 or YP_001085453.1 | -
TMDK1: Thymidine kinase (ATP:thymidine) | ATP + Thymidine => ADP + DTMP + H+ | cytosol | 2.7.1.145, 2.7.1.21 | - | -
TMDPP: Thymidine phosphorylase | Phosphate + Thymidine => 2-Deoxy-D-ribose 1-phosphate + Thymine | cytosol | 2.4.2.2, 2.4.2.4 | YP_001083389.1 | -
PUNP6: Purine-nucleoside phosphorylase (Deoxyinosine) | Deoxyinosine + Phosphate <=> 2-Deoxy-D-ribose 1-phosphate + Hypoxanthine | cytosol | 2.4.2.1, 2.4.2.4 | - | -
HXPRT: Hypoxanthine phosphoribosyltransferase (Hypoxanthine) | Hypoxanthine + 5-Phospho-alpha-D-ribose 1-diphosphate => IMP + Diphosphate | cytosol | 2.4.2.8 | YP_001085979.1 | -
ADSS: Adenylosuccinate synthase | L-Aspartate + GTP + IMP => N6-(1,2-Dicarboxyethyl)-AMP + GDP + 2 H+ + Phosphate | cytosol | 6.3.4.4 | YP_001084211.1 | -
IMPD: IMP dehydrogenase | H2O + IMP + NAD+ => H+ + NADH + Xanthosine 5'-phosphate | cytosol | 1.1.1.205 | YP_001084964.1 or YP_001086312.1 | -
NTD10: 5'-nucleotidase (XMP) | H2O + Xanthosine 5'-phosphate => Phosphate + Xanthosine | cytosol | 3.1.3.5 | YP_001084796.1 or YP_001085453.1 | -
NTD11: 5'-nucleotidase (IMP) | H2O + IMP => Inosine + Phosphate | cytosol | 3.1.3.5, 3.1.3.99 | YP_001084796.1 or YP_001085453.1 | -
GLYO1: Glycine oxidase | Glycine + H2O + O2 => Glyoxylate + Hydrogen peroxide + Ammonium | cytosol | 1.4.3.19, 1.4.3.3 | YP_001083939.1 or YP_001084356.1 | -
PPRGL: Phosphoribosylamine---glycine ligase | ATP + Glycine + 5-Phospho-beta-D-ribosylamine <=> ADP + N1-(5-Phospho-D-ribosyl)glycinamide + H+ + Phosphate | cytosol | 6.3.4.13 | YP_001085218.1 | -
R10141: UDP-2-acetamido-3-amino-2,3-dideoxy-alpha-D-glucuronate:2-oxoglutarate aminotransferase | UDP-2-acetamido-2-deoxy-alpha-D-ribo-hex-3-uluronate; + L-Glutamate <=> UDP-2-acetamido-3-amino-2,3-dideoxy-alpha-D-glucuronate + 2-Oxoglutarate + H+ | cytosol | - | YP_001083152.1 | -
LCYSTAT: L-Cysteate:2-oxoglutarate aminotransferase | 2-Oxoglutarate + L-Cysteate <=> 3-Sulfopyruvate + L-Glutamate | cytosol | 2.6.1.1 | YP_001085527.1 | -
SGSAD: Succinylglutamic semialdehyde dehydrogenase | H2O + NAD+ + N2-Succinyl-L-glutamate 5-semialdehyde => 2 H+ + NADH + N2-Succinyl-L-glutamate | cytosol | 1.2.1.71 | YP_001086129.1 | -
SGDS: Succinylglutamate desuccinylase | H2O + N2-Succinyl-L-glutamate => L-Glutamate + Succinate | cytosol | 3.5.1.96 | YP_001086127.1 | -
SUCOAS: Succinyl-CoA synthetase (ADP-forming) | ATP + CoA + Succinate <=> ADP + Phosphate + Succinyl-CoA | cytosol | 6.2.1.5 | YP_001085733.1 and YP_001085734.1 | -
3OADPCOAT: 3-oxoadipate CoA-transferase | 3-Oxoadipate + Succinyl-CoA => 3-Oxoadipyl-CoA + Succinate | cytosol | 2.8.3.6 | YP_001084875.1 and YP_001084922.1 | -
3OXCOAT: 3-oxoadipyl-CoA thiolase | CoA + 3-Oxoadipyl-CoA => Acetyl-CoA + Succinyl-CoA | cytosol | 2.3.1.16, 2.3.1.174 | - | -
ACCOAC: Acetyl-CoA carboxylase | Acetyl-CoA + ATP + Bicarbonate => ADP + H+ + Malonyl CoA + Phosphate | cytosol | 6.4.1.2 | YP_001085040.1 or (YP_001083659.1 and YP_001084300.1) or (YP_001083659.1 and YP_001084403.1) or (YP_001083659.1 and YP_001085040.1) or (YP_001084300.1 and YP_001085039.1) or (YP_001084300.1 and YP_001085040.1) or (YP_001084300.1 and YP_001085877.1) or (YP_001084403.1 and YP_001085039.1) or (YP_001084403.1 and YP_001085040.1) or (YP_001084403.1 and YP_001085877.1) or (YP_001085039.1 and YP_001085040.1) or (YP_001085040.1 and YP_001085877.1) | -
OCDOR: 3-oxopropionyl-CoA:NAD+ oxidoreductase | 2 H+ + Malonyl CoA + NADPH => 3-oxopropionyl-CoA + H2O + NADP+ | cytosol | - | - | -
HPCOR: 3-hydroxypropionyl-CoA:NADP+ oxidoreductase | 3-oxopropionyl-CoA + H+ + NADPH => 3-Hydroxypropionyl-CoA + NADP+ | cytosol | 1.1.1.- | - | -
HPHL: 3-Hydroxypropionyl-CoA hydro-lyase | 3-Hydroxypropionyl-CoA <=> H2O + Propenoyl-CoA | cytosol | 4.2.1.116, 4.2.1.17 | YP_001083195.1 or YP_001083196.1 or YP_001083628.1 or YP_001083975.1 or YP_001084143.1 or YP_001084371.1 or YP_001084372.1 or YP_001084404.1 or YP_001084597.1 or YP_001085567.1 or YP_001086009.1 | -
MCOATA: Malonyl-CoA-ACP transacylase | Acyl carrier protein + Malonyl CoA => Malonyl-[acyl-carrier protein] + CoA | cytosol | 2.3.1.-, 2.3.1.0, 2.3.1.39, 2.3.1.85, 2.3.1.86 | YP_001083857.1 | -
KAS14: Beta-ketoacyl-ACP synthase | Acetyl-ACP + 2 H+ + Malonyl-[acyl-carrier protein] => Acetoacetyl-ACP + Acyl carrier protein + CO2 | cytosol | 2.3.1.-, 2.3.1.179, 2.3.1.180, 2.3.1.41, 2.3.1.85, 2.3.1.86 | YP_001083175.1 or YP_001083897.1 | -
ACPpds: [acyl-carrier-protein] phosphodiesterase | Acyl carrier protein + H2O => Apoprotein + H+ + Pantetheine 4'-phosphate | cytosol | 3.1.4.14 | YP_001084744.1 | -
ACPS1: Acyl-carrier protein synthase | Apoprotein + CoA => Acyl carrier protein + Adenosine 3',5'-bisphosphate + H+ | cytosol | 2.7.8.7 | - | -
UAGAAT: UDP-N-acetylglucosamine acyltransferase | (R)-3-Hydroxytetradecanoyl-[acyl-carrier protein] + UDP-N-acetyl-D-glucosamine <=> Acyl carrier protein + UDP-3-O-(3-hydroxytetradecanoyl)-N-acetylglucosamine | cytosol | 2.3.1.129 | YP_001083859.1 | -
UHGADA: UDP-3-O-acetylglucosamine deacetylase | H2O + UDP-3-O-(3-hydroxytetradecanoyl)-N-acetylglucosamine => Acetate + UDP-3-O-(3-hydroxytetradecanoyl)-D-glucosamine | cytosol | 3.5.1.108 | YP_001086321.1 | -
U23GAAT: UDP-3-O-(3-hydroxymyristoyl)glucosamine acyltransferase | (R)-3-Hydroxytetradecanoyl-[acyl-carrier protein] + UDP-3-O-(3-hydroxytetradecanoyl)-D-glucosamine => Acyl carrier protein + H+ + UDP-2,3-bis(3-hydroxytetradecanoyl)glucosamine | cytosol | 2.3.1.191 | - | -
LPADSS: Lipid A disaccaride synthase | 2,3-Bis(3-hydroxytetradecanoyl)-beta-D-glucosaminyl 1-phosphate + UDP-2,3-bis(3-hydroxytetradecanoyl)glucosamine => H+ + Lipid A Disaccharide + UDP | cytosol | 2.4.1.182 | YP_001084697.1 | -
TDSK: Tetraacyldisaccharide 4'kinase | ATP + Lipid A Disaccharide => ADP + H+ + 2,3,2'3'-Tetrakis(beta-hydroxymyristoyl)-D-glucosaminyl-1,6-beta-D-glucosamine 1,4'-bisphosphate | cytosol | 2.7.1.130 | YP_001084585.1 | -
MOAT: 3-deoxy-D-manno-octulosonic acid transferase | CMP-3-deoxy-D-manno-octulosonate + 2,3,2'3'-Tetrakis(beta-hydroxymyristoyl)-D-glucosaminyl-1,6-beta-D-glucosamine 1,4'-bisphosphate => CMP + H+ + KDO-lipid IV(A) | cytosol | 2.4.99.12 | YP_001086304.1 | -
MOAT2: 3-deoxy-D-manno-octulosonic acid transferase | CMP-3-deoxy-D-manno-octulosonate + KDO-lipid IV(A) => CMP + H+ + KDO(2)-lipid IV(A) | cytosol | 2.4.99.13 | YP_001086304.1 | -
R04533: (3R)-3-hydroxybutanoyl-[acyl-carrier protein]:NADP+ oxidoreductase | Acetoacetyl-ACP + NADPH => (R)-3-Hydroxybutanoyl-[acyl-carrier protei_c + NADP+ | cytosol | - | YP_001083858.1 or YP_001085090.1 or YP_001084439.1 or YP_001084887.1 | -
R04952: butyryl-[acyl-carrier protein]:malonyl-[acyl-carrier-protein] C-acyltransferase (decarboxylating) | Butyryl-[acp]; + Malonyl-[acyl-carrier protein] + H+ => 3-Oxohexanoyl-[acyl-carrier protei_c + CO2 + Acyl carrier protein | cytosol | - | YP_001083175.1 or YP_001083897.1 | -
3OAR60: 3-oxoacyl-[acyl-carrier-protein] reductase (n-C6:0) | 3-Oxohexanoyl-[acyl-carrier protei_c + H+ + NADPH => (R)-3-Hydroxyhexanoyl-[acyl-carrier protein] + NADP+ | cytosol | 1.1.1.100, 2.3.1.-, 2.3.1.85, 2.3.1.86 | YP_001083858.1 or YP_001085090.1 or YP_001084439.1 or YP_001084887.1 | -
3HAD60: 3-hydroxyacyl-[acyl-carrier-protein] dehydratase | (R)-3-Hydroxyhexanoyl-[acyl-carrier protein] => H2O + Trans-Hex-2-enoyl-[acyl-carrier protei_c | cytosol | 2.3.1.-, 2.3.1.85, 2.3.1.86, 4.2.1.58, 4.2.1.59 | YP_001084995.1 | -
R04955: hexanoyl-[acp]:NAD+ trans-2-oxidoreductase | Trans-Hex-2-enoyl-[acyl-carrier protei_c + NADH + H+ => Hexanoyl-[acp]; + NAD+ | cytosol | - | YP_001083589.1 | -
R04957: hexanoyl-[acyl-carrier protein]:malonyl-[acyl-carrier-protein] C-acyltransferase (decarboxylating) | Hexanoyl-[acp]; + Malonyl-[acyl-carrier protein] + H+ => 3-Oxooctanoyl-[acyl-carrier protei_c + CO2 + Acyl carrier protein | cytosol | - | YP_001083175.1 or YP_001083897.1 | -
3OAR80: 3-oxoacyl-[acyl-carrier-protein] reductase (n-C8:0) | 3-Oxooctanoyl-[acyl-carrier protei_c + H+ + NADPH => (R)-3-Hydroxyoctanoyl-[acyl-carrier protein] + NADP+ | cytosol | 1.1.1.100, 2.3.1.-, 2.3.1.85, 2.3.1.86 | YP_001083858.1 or YP_001085090.1 or YP_001084439.1 or YP_001084887.1 | -
3HAD80: 3-hydroxyacyl-[acyl-carrier-protein] dehydratase | (R)-3-Hydroxyoctanoyl-[acyl-carrier protein] => H2O + Trans-Oct-2-enoyl-[acyl-carrier protei_c | cytosol | 2.3.1.-, 2.3.1.85, 2.3.1.86, 4.2.1.58, 4.2.1.59, 4.2.1.61 | YP_001084995.1 | -
R04958: octanoyl-[acp]:NAD+ trans-2-oxidoreductase | Trans-Oct-2-enoyl-[acyl-carrier protei_c + NADH + H+ => Octanoyl-[acp]; + NAD+ | cytosol | - | YP_001083589.1 | -
R04960: Octanoyl-[acyl-carrier protein]:malonyl-[acyl-carrier-protein] C-acyltransferase (decarboxylating) | Octanoyl-[acp]; + Malonyl-[acyl-carrier protein] + H+ => 3-Oxodecanoyl-[acyl-carrier protei_c + CO2 + Acyl carrier protein | cytosol | - | YP_001083175.1 or YP_001083897.1 | -
3OAR100: 3-oxoacyl-[acyl-carrier-protein] reductase (n-C10:0) | 3-Oxodecanoyl-[acyl-carrier protei_c + H+ + NADPH => (R)-3-Hydroxydecanoyl-[acyl-carrier protein] + NADP+ | cytosol | 1.1.1.100, 2.3.1.-, 2.3.1.85, 2.3.1.86 | YP_001083858.1 or YP_001085090.1 or YP_001084439.1 or YP_001084887.1 | -
3HAD100: 3-hydroxyacyl-[acyl-carrier-protein] dehydratase | (R)-3-Hydroxydecanoyl-[acyl-carrier protein] => H2O + Trans-Dec-2-enoyl-[acyl-carrier protei_c | cytosol | 2.3.1.-, 2.3.1.85, 2.3.1.86, 4.2.1.58, 4.2.1.59, 4.2.1.60, 4.2.1.61 | YP_001084995.1 | -
R04961: decanoyl-[acp]:NAD+ trans-2-oxidoreductase | Trans-Dec-2-enoyl-[acyl-carrier protei_c + NADH + H+ => Decanoyl-[acp]; + NAD+ | cytosol | - | YP_001083589.1 | -
R04963: Decanoyl-[acyl-carrier protein]:malonyl-[acyl-carrier-protein] C-acyltransferase (decarboxylating) | Decanoyl-[acp]; + Malonyl-[acyl-carrier protein] + H+ => 3-Oxododecanoyl-[acyl-carrier protei_c + CO2 + Acyl carrier protein | cytosol | - | YP_001083175.1 or YP_001083897.1 | -
3OAR120: 3-oxoacyl-[acyl-carrier-protein] reductase (n-C12:0) | 3-Oxododecanoyl-[acyl-carrier protei_c + H+ + NADPH => (R)-3-Hydroxydodecanoyl-[acyl-carrier protein] + NADP+ | cytosol | 1.1.1.100, 2.3.1.-, 2.3.1.85, 2.3.1.86 | YP_001083858.1 or YP_001085090.1 or YP_001084439.1 or YP_001084887.1 | -
3HAD120: 3-hydroxyacyl-[acyl-carrier-protein] dehydratase | (R)-3-Hydroxydodecanoyl-[acyl-carrier protein] => H2O + Trans-Dodec-2-enoyl-[acyl-carrier protein] | cytosol | 2.3.1.-, 2.3.1.85, 2.3.1.86, 4.2.1.58, 4.2.1.59, 4.2.1.60, 4.2.1.61 | YP_001084995.1 | -
R04962: decanoyl-[acp]:NADP+ trans-2-oxidoreductase | Trans-Dec-2-enoyl-[acyl-carrier protei_c + NADPH + H+ => Decanoyl-[acp]; + NADP+ | cytosol | - | YP_001083589.1 | -
R04959: octanoyl-[acp]:NADP+ trans-2-oxidoreductase | Trans-Oct-2-enoyl-[acyl-carrier protei_c + NADPH + H+ => Octanoyl-[acp]; + NADP+ | cytosol | - | YP_001083589.1 | -
R04956: hexanoyl-[acp]:NADP+ trans-2-oxidoreductase | Trans-Hex-2-enoyl-[acyl-carrier protei_c + NADPH + H+ => Hexanoyl-[acp]; + NADP+ | cytosol | - | YP_001083589.1 | -
R04968: Tetradecanoyl-[acyl-carrier protein]:malonyl-[acyl-carrier-protein] C-acyltransferase (decarboxylating) | Tetradecanoyl-[acp]; + Malonyl-[acyl-carrier protein] + H+ => 3-Oxohexadecanoyl-[acyl-carrier protei_c + CO2 + Acyl carrier protein | cytosol | - | YP_001083175.1 or YP_001083897.1 | -
3OAR160: 3-oxoacyl-[acyl-carrier-protein] reductase (n-C16:0) | 3-Oxohexadecanoyl-[acyl-carrier protei_c + H+ + NADPH => R-3-hydroxypalmitoyl-[acyl-carrier protein] + NADP+ | cytosol | 1.1.1.100, 2.3.1.-, 2.3.1.85, 2.3.1.86 | YP_001083858.1 or YP_001085090.1 or YP_001084439.1 or YP_001084887.1 | -
3HAD160: 3-hydroxyacyl-[acyl-carrier-protein] dehydratase (n-C16:0) | R-3-hydroxypalmitoyl-[acyl-carrier protein] => Trans-Hexadec-2-enoyl-[acyl-carrier protein] + H2O | cytosol | 2.3.1.-, 2.3.1.85, 2.3.1.86, 4.2.1.59, 4.2.1.61 | YP_001084995.1 | -
BUTCT: Acetyl-CoA:butyrate-CoA transferase | Acetyl-CoA + Butyrate (n-C4:0) => Acetate + Butanoyl-CoA | cytosol | 2.8.3.8 | YP_001084875.1 | -
ACOAD1f: Acyl-CoA dehydrogenase (butanoyl-CoA) | Butanoyl-CoA + FAD => Crotonoyl-CoA + FADH2 + 2 H+ | cytosol | 1.3.3.6, 1.3.8.1, 1.3.8.7, 1.3.99.-, 1.3.99.3 | YP_001083194.1 or YP_001084846.1 or YP_001086010.1 | -
ACOAD1: Acyl-CoA dehydrogenase (butanoyl-CoA) | Crotonoyl-CoA + H+ + NADH => Butanoyl-CoA + NAD+ | cytosol | 1.3.1.44, 1.3.1.9, 1.3.99.2 | YP_001083454.1 or YP_001086010.1 | -
G1PACT: Glucosamine-1-phosphate N-acetyltransferase | Acetyl-CoA + D-Glucosamine 1-phosphate => N-Acetyl-D-glucosamine 1-phosphate + CoA + H+ | cytosol | 2.3.1.157, 2.3.1.4 | YP_001083151.1 or YP_001086384.1 | -
UAGDP: UDP-N-acetylglucosamine diphosphorylase | N-Acetyl-D-glucosamine 1-phosphate + H+ + UTP => Diphosphate + UDP-N-acetyl-D-glucosamine | cytosol | 2.7.7.23 | YP_001083151.1 or YP_001086384.1 | -
UAG2EMA: UDP-N-acetyl-D-glucosamine 2-epimerase (Hydrolysis) | H2O + UDP-N-acetyl-D-glucosamine <=> N-Acetyl-D-mannosamine + H+ + UDP | cytosol | 3.2.1.183, 5.1.3.14, 5.1.3.7 | YP_001085509.1 | -
UAG4Ei: UDP-N-acetylglucosamine 4-epimerase | UDP-N-acetyl-D-glucosamine <=> UDP-N-acetyl-D-galactosamine | cytosol | 5.1.3.2, 5.1.3.7 | YP_001083162.1 | -
UAGCVT: UDP-N-acetylglucosamine 1-carboxyvinyltransferase | Phosphoenolpyruvate + UDP-N-acetyl-D-glucosamine => Phosphate + UDP-N-acetyl-3-O-(1-carboxyvinyl)-D-glucosamine | cytosol | 2.5.1.7 | YP_001083731.2 | -
UAPGR: UDP-N-acetylenolpyruvoylglucosamine reductase | H+ + NADPH + UDP-N-acetyl-3-O-(1-carboxyvinyl)-D-glucosamine => NADP+ + UDP-N-acetylmuramate | cytosol | 1.3.1.98 | YP_001085079.1 | -
UAG2E: UDP-N-acetylglucosamine 2-epimerase | UDP-N-acetyl-D-glucosamine <=> UDP-N-acetyl-D-mannosamine | cytosol | 5.1.3.14 | YP_001085905.1 | -
R00421: UDP-N-acetyl-D-glucosamine:NAD+ 6-oxidoreductase | UDP-N-acetyl-D-glucosamine + 2 NAD+ + H2O => UDP-N-acetyl-2-amino-2-deoxy-D-glucuronate; + 2 NADH | cytosol | - | YP_001083149.1 | -
R10140: UDP-N-acetyl-2-amino-2-deoxy-alpha-D-glucuronate:NAD+ 3-oxidoreductase | UDP-N-acetyl-2-amino-2-deoxy-D-glucuronate; + NAD+ => UDP-2-acetamido-2-deoxy-alpha-D-ribo-hex-3-uluronate; + H+ + NADH | cytosol | - | YP_001083150.1 | -
PTRCAT1: Putrescine acetyltransferase | Acetyl-CoA + Putrescine => N Acetylputrescine + CoA + H+ | cytosol | 2.3.1.57 | YP_001084348.1 | -
APRTO2: N acetylputrescine oxygen oxireductase  deaminating | N Acetylputrescine + H2O + O2 => Hydrogen peroxide + N4 Acetylaminobutanal + Ammonium | cytosol | 1.4.3.4 | - | -
NABTNO: N4 AcetylaminobutanalNAD oxidoreductase | H2O + N4 Acetylaminobutanal + NAD+ => 4 Acetamidobutanoate + 2 H+ + NADH | cytosol | 1.2.1.3 | YP_001083991.1 or YP_001085131.1 or YP_001085472.1 | -
AABTN: 4 acetamidobutyrate deacetylase | 4 Acetamidobutanoate + H2O => 4-Aminobutanoate + Acetate | cytosol | 3.5.1.63 | - | -
4ABUTD: 4-Aminobutyraldehyde:NAD+ oxidoreductase | 4-Aminobutanal + H2O + NADP+ <=> 4-Aminobutanoate + 2 H+ + NADPH | cytosol | 1.2.1.3 | YP_001083991.1 or YP_001085131.1 or YP_001085472.1 | -
SERAT: Serine O-acetyltransferase | Acetyl-CoA + L-Serine <=> O-Acetyl-L-serine + CoA | cytosol | 2.3.1.30 | YP_001083151.1 or YP_001084437.1 or YP_001084493.1 | -
SLCYSS: O-acetyl-L-serine sulfhydrylase | O-Acetyl-L-serine + Thiosulfate => Acetate + S-Sulfo-L-cysteine + H+ | cytosol | 2.5.1.47 | YP_001083260.1 or YP_001083630.1 | -
AST: Arginine succinyltransferase | L-Arginine + Succinyl-CoA => CoA + H+ + N2-Succinyl-L-arginine | cytosol | 2.3.1.109 | YP_001084125.1 or YP_001086130.2 | -
SADH: Succinylarginine dihydrolase | 2 H2O + 2 H+ + N2-Succinyl-L-arginine => CO2 + 2 Ammonium + N2-Succinyl-L-ornithine | cytosol | 3.5.3.23 | YP_001086128.2 | -
THDPS: Tetrahydrodipicolinate succinylase | H2O + Succinyl-CoA + 2,3,4,5-Tetrahydrodipicolinate => CoA + N-Succinyl-2-L-amino-6-oxoheptanedioate | cytosol | 2.3.1.117 | YP_001085558.1 | -
TPI: Triose-phosphate isomerase | Dihydroxyacetone phosphate <=> Glyceraldehyde 3-phosphate | cytosol | 5.3.1.1 | YP_001083396.1 | -
TKT1: Transketolase | Alpha-D-Ribose 5-phosphate + D-Xylulose 5-phosphate <=> Glyceraldehyde 3-phosphate + Sedoheptulose 7-phosphate | cytosol | 2.2.1.1 | YP_001084549.1 or (YP_001084003.1 and YP_001084004.1) | -
TKT2: Transketolase | D-Erythrose 4-phosphate + D-Xylulose 5-phosphate <=> D-Fructose 6-phosphate + Glyceraldehyde 3-phosphate | cytosol | 2.2.1.1 | YP_001084549.1 or (YP_001084003.1 and YP_001084004.1) | -
G6PI3: Glucose 6 phosphate isomerase | Beta D glucose 6 phosphate <=> D-Fructose 6-phosphate | cytosol | 5.3.1.9 | YP_001083161.1 | -
GF6PTA: Glutamine-fructose-6-phosphate transaminase | D-Fructose 6-phosphate + L-Glutamine => D-Glucosamine 6-phosphate + L-Glutamate | cytosol | 2.6.1.16 | YP_001086386.1 | -
PGAMT: Phosphoglucosamine mutase | D-Glucosamine 1-phosphate <=> D-Glucosamine 6-phosphate | cytosol | 5.4.2.10 | YP_001086311.1 | -
PGI: Glucose-6-phosphate isomerase | D-Glucose 6-phosphate <=> D-Fructose 6-phosphate | cytosol | 5.3.1.9 | YP_001083161.1 | -
ENO: Enolase | D-Glycerate 2-phosphate <=> H2O + Phosphoenolpyruvate | cytosol | 4.2.1.11 | YP_001084927.1 | -
KDOPS: 3-deoxy -D-manno-octulosonic -acid 8-phosphate synthase | D-Arabinose 5-phosphate + H2O + Phosphoenolpyruvate => 3-Deoxy-D-manno-octulosonate 8-phosphate + Phosphate | cytosol | 2.5.1.55 | YP_001084928.2 | -
KDOPP: 3-deoxy-manno-octulosonate-8-phosphatase | H2O + 3-Deoxy-D-manno-octulosonate 8-phosphate => 3-Deoxy-D-manno-2-octulosonate + Phosphate | cytosol | 3.1.3.45 | YP_001084267.1 | -
KDOCT2: 3-deoxy-manno-octulosonate cytidylyltransferase | CTP + 3-Deoxy-D-manno-2-octulosonate => CMP-3-deoxy-D-manno-octulosonate + Diphosphate | cytosol | 2.7.7.38 | YP_001084586.2 | -
PPC: Phosphoenolpyruvate carboxylase | CO2 + H2O + Phosphoenolpyruvate => H+ + Oxaloacetate + Phosphate | cytosol | 4.1.1.31 | YP_001086440.1 | -
PEPCK_re: Phosphoenolpyruvate carboxykinase (GTP) | GTP + Oxaloacetate => CO2 + GDP + Phosphoenolpyruvate | cytosol | 4.1.1.32 | YP_001085686.1 | -
PYK: Pyruvate kinase | ADP + H+ + Phosphoenolpyruvate => ATP + Pyruvate | cytosol | 2.7.1.40 | YP_001083580.1 | -
MCITS: 2-methylcitrate synthase | H2O + Oxaloacetate + Propanoyl-CoA => 2-Methylcitrate + CoA + H+ | cytosol | 2.3.3.5 | YP_001085725.1 | -
R11263: (2S,3S)-2-hydroxybutane-1,2,3-tricarboxylate hydro-lyase | 2-Methylcitrate + 3 H+ => 2-Methyl-trans-aconitate + H2O | cytosol | - | YP_001083171.2 | -